# Aminotransferase
Organism: Homo sapiens
Source: UniProt keyword, keyword

Members (19):
- AADAT, ABAT, AGXT, AGXT2, AMT, BCAT1, BCAT2, GFPT1, GFPT2, GOT1, GOT1L1, GOT2, GPT, GPT2, KYAT1, KYAT3, OAT, PSAT1, TAT